Schematic diagram illustrating the proposed signaling pathway involved in LTA-induced cPLA2/COX-2–dependent airway inflammation
Cooperation of TLR2 with MyD88, PI3K, and Rac1 in Lipoteichoic Acid–Induced cPLA2/COX-2–Dependent Airway Inflammatory Responses. I-Ta Lee, et al. Am J Pathol. 2010 Apr;176(4):1671-1684. PMC2843459, Figure 11

Schematic diagram illustrating the proposed signaling pathway involved in LTA-induced cPLA2/COX-2–dependent airway inflammation. LTA activates the TLR2/MyD88/PI3K/Rac1/Akt pathway to enhance ERK1/2, p38 MAPK, and JNK1/2 phosphorylation, which in turn initiates the activation of NF-κB and ultimately induces cPLA2/COX-2–dependent PGE2 and IL-6 generation in HTSMCs.

Possible Homo sapiens genes, matched automatically to the figure's text: LTA, MYD88, RAC1, TLR2
